EC 2.7.12.2: mitogen-activated protein kinase kinase (BRENDA) (part 7 of 10)

Source tissue (continued):
- neuron cultured cortical neurons from fetal brain; Rattus norvegicus [Gil 2003]
- OCM-1 cell (choroidal melanoma cell line); Homo sapiens [Calipel 2003]
- ovary; Mus musculus [Gibbs 2007]
- ovary cancer cell (impaired expression of MKK4); Homo sapiens [Whitmarsh 2007]
- ovary cancer cell (weak expression); Homo sapiens [Michael 2006]
- pancreas; Homo sapiens, Mesocricetus auratus [Wang 1996, Tan 2004, Chapman 2011]
- pancreas (weak expression); Homo sapiens [Michael 2006]
- pancreatic cancer cell; Mesocricetus auratus [Tan 2004]
- pancreatic cancer cell (weak expression); Homo sapiens [Michael 2006]
- pancreatic cancer cell line; Homo sapiens [Su 1998]
- pancreatic islet; Homo sapiens [Mokhtari 2008]
- panicle; Oryza sativa Japonica Group, Oryza sativa Indica Group [Duan 2014, Kumar 2013]
- PC-1.0 cell (subcutaneous tumor cell line, highly invasive); Mesocricetus auratus [Tan 2004]
- PC-12 cell; Rattus norvegicus [Maharjan 2010]
- PK-15 cell; Sus scrofa [Wang 2016a]
- placenta (weak expression); Homo sapiens [Michael 2006]
- promastigote (and during differentiation to amastigote); Leishmania mexicana [Kuhn 2005]
- prostate (high expression of MKK4 in the epithelium but not in the stromal compartment); Mus musculus [Whitmarsh 2007]
- prostate adenocarcinoma cell (weak expression); Homo sapiens [Michael 2006]
- prostate cancer cell; Homo sapiens [Geng 2015]
- prostate cancer cell (impaired expression of MKK4); Homo sapiens [Whitmarsh 2007]
- prostate cancer cell line; Rattus norvegicus [Whitmarsh 2007]
- QZG cell; Homo sapiens [Wang 2010]
- root; Zea mays, Lotus japonicus, Oryza sativa Indica Group [Cai 2014, Chen 2012, Kumar 2013, Chang 2017]
- root (highest expression level); Populus trichocarpa [Yang 2017]
- root nodule; Lotus japonicus [Chen 2012]
- seedling; Arabidopsis thaliana, Zea mays, Oryza sativa Japonica Group [Doczi 2007, Xing 2015, Cai 2014, Lee 2015, Lampard 2014, Duan 2014]
- seedling ubiquitously expressed in seedlings; Arabidopsis thaliana [Luo 2017]
- Shac cell; Homo sapiens [Ding 2008]
- SK-LMS-1 cell; Homo sapiens [Ding 2008]
- SK-MEL-28 cell; Homo sapiens [Chapman 2011]
- SK-UT-1 cell; Homo sapiens [Ding 2008]
- skeletal muscle; Homo sapiens, Oryctolagus cuniculus [Zhou 1995, Nakielny 1992, Wu 1992]
- skeletal muscle (weak expression); Homo sapiens [Michael 2006]
- small intestine; Mus musculus [Gibbs 2007]
- smooth muscle cell (airway); Homo sapiens [Ross 2007]
- smooth muscle cell (bronchial airway); Homo sapiens [Ross 2007]
- sperm; Mus musculus [Gibbs 2007]
- spermatid; Mus musculus [Gibbs 2007]
- spermatozoon (epididymal spermatozoa, 60000 Da variant of MAP3K11, may be a result of proteolytic cleavage of the longer form); Mus musculus [Gibbs 2007]
- spinal cord; Mus musculus [Karim 2006]
- spleen (93000 Da form); Mus musculus [Gibbs 2007]
- spleen (weak expression); Homo sapiens [Michael 2006]
- stem; Lotus japonicus [Chen 2012]
- stem (lowest expression level); Populus trichocarpa [Yang 2017]
- stomach; Mus musculus [Gibbs 2007]
- stomach (only 8% of normal tissues show MKK4 immunolabeling); Homo sapiens [Cunningham 2006]
- SW-872 cell; Homo sapiens [Ding 2008]
- synovial tissue (isolated from osteoarthritis and rheumatoid arthritis patients); Homo sapiens [Michael 2006]
- T-cell; Homo sapiens [Seger 1992]
- tassel; Zea mays [Chang 2017]
- testicular cancer cell line (human pancreatic, lung, breast, testicle, and colorectal cancer cell lines); Homo sapiens [Su 1998]
- testis; Rattus norvegicus [Teo 1995]
- testis (93000, 70000, 40000, 23000 Da forms, first MAP3K11 expression detectable at day-14, higher levels of expression at day-30 and day-36); Mus musculus [Gibbs 2007]
- tonsil (lowest expression in human immune panel); Homo sapiens [Michael 2006]
- U-251 cell; Homo sapiens [Demuth 2007]
- uterine endometrium; Homo sapiens [Grund 2008]
- vascular smooth muscle; Homo sapiens [Gibson 2019]
- vascular smooth muscle cell (aortic, cell culture); Rattus norvegicus [Liang 2006]
- vascular tissue (transgenic ProMKK3:GUS lines show basal expression that is strongly induced by Pseudomonas syringae pv tomato strain DC3000 infection but not by abiotic stresses); Arabidopsis thaliana [Doczi 2007]

Post-translational modification:
- phosphoprotein (DETA/NO and streptozotocin induce rapid threonine phosphorylation of MEKK-1, overview); Homo sapiens [Mokhtari 2008]
- phosphoprotein (ERK and MEK are activated by phosphorylation); Mus musculus [Karim 2006]
- phosphoprotein (MEK and ERK are activated by phosphorylation); Rattus norvegicus [Liang 2006]
- phosphoprotein (MEK and ERK are phosphorylated by B-Raf, a mitogen-activated protein kinase kinase kinase, the B-Raf mutant V590E activates the enzymes constitutively and independently of Ras, which leads to melanoma cell proliferation); Homo sapiens [Calipel 2003]
- phosphoprotein (MEK is phosphorylated and activated by the mitogen-activated protein kinase kinase kinase COT, which can be inhibited by p105); Homo sapiens [Jia 2005]
- phosphoprotein (MKKs are activated by phopshorylation through MKKKs, e.g. MEKK, MLK, TAK1, Ask1, or TPL2); Homo sapiens, Mus musculus [Whitmarsh 2007]
- phosphoprotein (MKKs are activated by phopshorylation through MKKKs, e.g. MEKK, MLK, TAK1, Ask1, or TPL2, MKK4 is phopshorylated at serine and threonine residues in the SIAKT motif); Drosophila melanogaster, Rattus norvegicus, Xenopus laevis, Homo sapiens, Mus musculus [Whitmarsh 2007]
- phosphoprotein (Pek1 has a dual stimulatory and inhibitory function which depends on its phosphorylation state); Schizosaccharomyces pombe [Sugiura 1999]
- phosphoprotein (STE7 displays several phosphorylation forms and is multiply phosphorylated in response to either pheromone or coexpression of dominant STE11 protein); Saccharomyces cerevisiae [Cairns 1992]
- phosphoprotein (Ser217 and Ser221 are the sites phosphorylated by p74raf-1. Phosphorylation of either residue is sufficient for maximal activation); Oryctolagus cuniculus [Alessi 1994]
- phosphoprotein (Ser218 and Ser222 are the primary sites for phosphorylation); Saccharomyces cerevisiae, Homo sapiens [Zheng 1994]
- phosphoprotein (Ser222 represents one key MAPKKK-dependent phosphorylation site switching on and off the activity of MAPKK, an event crucial for growth control); Cricetulus griseus [Pages 1994]
- phosphoprotein (activation by phosphorylation); eukaryota [Hunter 1995]
- phosphoprotein (autophosphorylation in presence of Mg2+); Zea mays [Chang 2017]
- phosphoprotein (oleanolic acid increases the phosphorylations of JNK and ERK markedly in a dose-dependent manner, low concentration of tert-butyl hydroperoxide transiently increased the phosphorylation of JNK and high concentration of tert-butyl hydroperoxide decreased the phosphorylation of it); Homo sapiens [Wang 2010]
- phosphoprotein (phosphorylation and activation by the v-Raf protein in vitro); Rattus norvegicus [Wu 1993a]
- phosphoprotein (the enzyme is activated by tyroaisne phosphorylation through a specific mitogen-activated protein kinase kinase kinase. Tyrosine residues Y117, Y122, Y172, and Y238 are proposed as phosphorylation sites essential for mediating the catalytic activities of Pfnek3); Plasmodium falciparum [Low 2012]
- phosphoprotein (the enzyme is phosphorylated and activated in vitro by TAK1); Homo sapiens [Moriguchi 1996b]
- phosphoprotein (the enzyme performs autophosphorylation); Saccharomyces cerevisiae, Leishmania mexicana [Zhu 2000, Kuhn 2005]
- phosphoprotein MEK is phosphorylated at Ser217 and Ser221, activating phosphorylation of ERK-1 and ERK-2 at Thr202 and Tyr204 induced by tetanus toxin or the C-terminal part of the heavy chain; Rattus norvegicus [Gil 2003]

Variants:
- MKK4-null MEF cells, are highly susceptible to apoptosis by LY294002, paclitaxel, or serum starvation. MKK4 loss increases PTEN expression and inhibits PI3K-dependent signaling but reveals persistent AKT phosphorylation in serum-starved MKK4-null cells; Mus musculus [Xia 2007]
- association between -1304T>G (rs3826392) polymorphism in the promoter of MKK4 gene and the risk of sporadic colorectal cancer in a southern Chinese population; Homo sapiens [Geng 2015]
- construction of MKK4 gene knockout mice, that show embryonic lethality; Mus musculus [Wang 2012]
- construction of MKK4-deficient mutant mice, phenotype, overview; Mus musculus [Whitmarsh 2007]
- construction of MKK7 gene knockout mice, that show embryonic lethality; Mus musculus [Wang 2012]
- construction of SIP2 RNA interference (RNAi) knockdown plants. Construction of plasmids that express a fusion protein between SIP2 and the N-terminal CFP (SIP2:SCFPN173). The constructs are co-expressed in Nicotiana benthamiana epidermis leaves via Agrobacterium tumefaciens-mediated transient transformation; Lotus japonicus [Chen 2012]
- construction of a MKK4 deletion variant; Arabidopsis thaliana [Lampard 2014]
- construction of a MKK5 deletion variant; Arabidopsis thaliana [Lampard 2014]
- construction of a MKK7 deletion variant; Arabidopsis thaliana [Lampard 2014]
- construction of a MKK9 deletion variant; Arabidopsis thaliana [Lampard 2014]
- construction of a catalytically inactive enzyme knockout mutant DELTAPfnek3. The truncated Pfnek3 gene, encoding a catalytically active form of Pfnek3, is cloned into the GST-encoding pGEX-6P-1 vector; Plasmodium falciparum [Low 2012]
- construction of a stable PK-15 cell line with MEK2 knockdown by expression of specific shRNA; Sus scrofa [Wang 2016a]
- construction of deletion/disruption, null, or loss-of-function mutants, which all show a phenotype with a proliferation defect after infection of human macrophages and no or delayed lesion development in mice, gene replacement method; Leishmania mexicana [Kuhn 2005]
- construction of gene knockout mutant by cloning approximately 500 bp from the genomic regions flanking gene MKK5 (Tb927.10.5270) into plasmid pLEW13; Trypanosoma brucei brucei [Jensen 2011]
- construction of gene knockout mutants by cloning approximately 500 bp from the genomic regions flanking gene MKK1 (Tb927.3.4860) into plasmid pLEW13; Trypanosoma brucei brucei [Jensen 2011]
- contruction of OsMKK6 overexpressing transgenic lines, functional classification of upregulated and downregulated genes in the OsMKK6 overexpressing transgenic plants, overview. A final set of 316 genes shows upregulation and 198 genes show downregulation in the constitutively active OsMKK6 transgenic plants as compared with the wild-type. Comprehensive expression analysis by gene chip microarray reveal that a substantial proportion of transcription factors are expressed differentially in OsMKK6EE transgenics; Oryza sativa Indica Group [Kumar 2014]
- enzyme ZmMKK1 overexpression in Arabidopsis thaliana plants enhances the tolerance to salt and drought stresses, and the expression of ROS scavenging enzyme- and ABA-related genes, such as POD, CAT, RAB18 and RD29A under salt and drought conditions. ZmMKK1-overexpressing Arabidopsis plants show enhanced sensitivity to abscisic acid in seed germination, root length and stomata aperture. ZmMKK1-overexpressing Arabidopsis improved POD and CAT activity, reduced ROS level and rate of cell death; Zea mays [Cai 2014]
- exogenous expression in cultured mammalian cells of an MKK7-JNK fusion protein, that functions as a constitutively active form of JNK, induces phosphorylation of PER2, an essential circadian component; Homo sapiens, Mus musculus [Uchida 2012]
- expression of the neuron-specific dominant negative mitogen activated protein kinase kinase in mutant mice leads to impaired inflammatory pain and thermal hyperalgesia; Mus musculus [Karim 2006]
- generation of a DELTAcpkk2 knockout mutant showing a strong growth defect on solid media when compared with the control. Phenotype, overview; Cryphonectria parasitica [Moretti 2014]
- generation of a bos5 gene deletion mutant DELTAbcos5-21 by gene replacement using Agrobacterium tumefaciens strain C58C1, complementation of the bos5 deletion mutant DELTAbos5-21 pathogenicity test in cucumber leaves, the DELTAbos5-21 is unable to infect cucumber leaves at all overview; Botrytis cinerea [Yan 2010]
- generation of a cpkk1 knockout mutant, abnormal hyphae with a reduced number of septa and thinner cell walls are observed in DELTAcpkk1 mutant. The DELTAcpkk1 strain shows strong sensitivity to digestion and a low level of cell wall resistance. Phenotype, overview; Cryphonectria parasitica [Moretti 2014]
- generation of a cpkk3 knockout mutant. Growth of DELTAcpkk3 is unaffected in either solid or liquid medium. Phenotype, overview; Cryphonectria parasitica [Moretti 2014]
- mkk1 single mutant appears similar to the wild-type, basal levels of MPK4 activity are not impaired in them, and MKK1 is in part functionally redundant in unchallenged plants, overview, the mkk1/2 double mutant is severely dwarfed, phenotypes of mkk1/2 are due to loss-of-function of both MKK1 and MKK2, overview. Hormone levels and growth phenotypes of mkk1/2/sid2 and mkk1/2/ein2 triple mutants, overview; Arabidopsis thaliana [Qiu 2008]
- mkk2 single mutant appears similar to the wild-type, basal levels of MPK4 activity are not impaired in them, and MKK2 is in part functionally redundant in unchallenged plants, overview, the mkk1/2 double mutant is severely dwarfed, phenotypes of mkk1/2 are due to loss-of-function of both MKK1 and MKK2, overview. Hormone levels and growth phenotypes of mkk1/2/sid2 and mkk1/2/ein2 triple mutants, overview; Arabidopsis thaliana [Qiu 2008]
- mkk3 knockout plants, growth of virulent Pseudomonas syringae is increased; Arabidopsis thaliana [Doczi 2007]
- overexpression in rat highly metastatic prostate cancer cell line AT6.1 significantly reduces the metastatic ability, overexpression of an inactive MKK4 in the cells leads to reduced lung metastatses and longer survival time in injected mice, overview; Rattus norvegicus [Whitmarsh 2007]
- overexpression of Gab-1 in sympathetic neuronal cells leads to increased MEK and ERK activation; Rattus norvegicus [Atwal 2003]
- overexpression of GhMKK3 enhances plant drought tolerance. Overexpression of GhMKK3 promotes abscisic acid-induced stomatal closure and decreases stomatal density. Phenotype, overview; Gossypium hirsutum [Wang 2016c]
- overexpression of a constitutively active mutant of MKK4 in bronchial epithelial cell lines increases their proliferation and invasive properties; Homo sapiens [Whitmarsh 2007]
- positive regulation of SMAD3 expression is demonstrated by expression of a constitutively active ca-MEK1 construct, where the presence of ca-MEK1 results in increased SMAD3 protein expression; Homo sapiens [Ross 2007]
- silencing of MEKK-1 in betaTC-6 and human dispersed islet cells by siRNA results in protection from DETA/NO, streptozotocin, H2O2, and tunicamycin induced cell death, transient overexpression of MEKK-1 in insulin-producing cell lines RIN-5AH and betaTC-6 leads to increase in c-Jun N-terminal kinase phosphorylation and augmented cell death induced by DETA/NO, streptozotocin, and H2O2, overview; Homo sapiens [Mokhtari 2008]
- targeted deletion of the Mkk4 gene, results in early embryonic lethality, anemia, severe hemorrhaging in the liver, impaired liver formation and abnormal hepatogenesis, which correlates with significant apoptosis of liver cells, and greatly reduced thymus size. In Mkk4-/- embryonic stem cells there is no defect in p38 activation in response to a number of stresses; Mus musculus [Whitmarsh 2007]
- targeted disruption of gene VdPbs2 and mutant complementation with the VdPbs2-GFP fusion construct containing the native promoter and coding region of VdPbs2; Verticillium dahliae [Tian 2016]
- the small grain1, smg1, mutant is isolated from the japonica variety SF43 irradiated with gamma-rirradiation, and the natural mutant smg1-2 is identified from the japonica variety Nipponbare. Identification of the mutations using a map-based cloning approach, in mitogen-activated protein kinase kinase 4, OsMKK4. The mutants exhibit small and light grains, dense and erect panicles and comparatively slightly shorter plants. The short grain and panicle phenotypes of smg1 mutants are caused by a defect in cell proliferation. Mutant phenotype, overview; Oryza sativa Japonica Group [Duan 2014]
- transgenic ProMKK3:GUS lines show basal expression in vascular tissues that is strongly induced by Pseudomonas syringae pv tomato strain DC3000 infection but not by abiotic stresses. The growth of virulent Pst DC3000 is increased in mkk3 knockout plants and decreased in MKK3-overexpressing plants, MKK3 overexpression lines show increased expression of several PR genes, phenotypes, overview; Arabidopsis thaliana [Doczi 2007]
- C147S (90% of wild-type activity); Homo sapiens [Kinoshita 2017]
- C218S (84% of wild-type activity, mutation drastically augments the protein production and crystallographic resolution. C218S crystals grown under microgravity in a space environment yield a 1.3 A resolution structure); Homo sapiens [Kinoshita 2017]
- C218S/C276S (40% of wild-type activity); Homo sapiens [Kinoshita 2017]
- C218S/C276S/C147S (40% of wild-type activity); Homo sapiens [Kinoshita 2017]
- C218S/C276S/C147S/C296S (20% of wild-type activity); Homo sapiens [Kinoshita 2017]
- C276S (98% of wild-type activity, mutation maintains the specific activity and increases the protein yield); Homo sapiens [Kinoshita 2017]
- C296S (79% of wild-type activity, mutation maintains the specific activity and increases the protein yield); Homo sapiens [Kinoshita 2017]
- D208N (mutation abolishes MAPKK activity); Cricetulus griseus [Pages 1994]
- K102R (site-directed mutagenesis, kinase inactive mutant, but slight autophosphorylation activity, the mutant strain shows a phenotype with a proliferation defect after infection of human macrophages and no or delayed lesion development in mice); Leishmania mexicana [Kuhn 2005]
- K120R (generation of kinase-negative mutants of both protein kinases SymRK and SIP2 by replacing the essential Lys residue with Arg at the ATP binding site. This Lys-to-Arg substitution (SymRK-PK-KR and SIP2-KR) abolishes the kinase activity completely, but does not affect the interaction between SymRK and SIP2); Lotus japonicus [Chen 2012]
- N260T (substitution decreases MKK3 kinase activity and appears to be causal for quantitiative trait locus Qsd2-AK); Hordeum vulgare [Nakamura 2016]
- S207E/T211E (a constitutively active MKK6 mutant); Homo sapiens [Zheng 2012]
- S218E/S222E (site-directed mutagenesis, a constitutively active MEK1 mutant, i.e. MEK1EE); Homo sapiens [Jo 2011]
- S221E/T227E OsMKK6 is made constitutively active by mutating serine and threonine to glutamic acid by site directed mutagenesis, and transformed in indica cultivar rice var. Pusa Basmati-1. The transgenic seedlings growing in 200 mM NaCl solution show increased root/shoot length and weight, less chlorophyll beaching and higher MAPK activity compared to the wild-type. Phenotypes, overview; Oryza sativa Indica Group [Kumar 2013]
- S222A (mutation abolishes MAPKK activity, shows a reduction in phosphorylation in response to active MAPKKK and exerts a dominant negative effect on the serum-stimulated endogenous MAPKK); Cricetulus griseus [Pages 1994]
- S235E/T241E (constitutively active kinase, MKK3-overexpressing plants, show significantly less Pseudomonas syringae growth compared with wild-type plants at 48 and 72 h after inoculation); Arabidopsis thaliana [Doczi 2007]
- Y117D (site-directed mutagenesis, the mutation leads to drastic reductions in both Pfnek3 tyrosine phosphorylation and catalytic activities); Plasmodium falciparum [Low 2012]
- Y117E (site-directed mutagenesis, the mutation leads to drastic reductions in both Pfnek3 tyrosine phosphorylation and catalytic activities); Plasmodium falciparum [Low 2012]
- Y117F (site-directed mutagenesis, the mutation leads to drastic reductions in both Pfnek3 tyrosine phosphorylation and catalytic activities. Reduction in tyrosine autophosphorylation is concomitant with the decrease in kinase activities for the Y117F, Y122F, and Y172F mutants); Plasmodium falciparum [Low 2012]
- Y122D (site-directed mutagenesis, the mutation leads to drastic reductions in both Pfnek3 tyrosine phosphorylation and catalytic activities); Plasmodium falciparum [Low 2012]
- Y122E (site-directed mutagenesis, the mutation leads to drastic reductions in both Pfnek3 tyrosine phosphorylation and catalytic activities); Plasmodium falciparum [Low 2012]
- Y122F (site-directed mutagenesis, the mutation leads to drastic reductions in both Pfnek3 tyrosine phosphorylation and catalytic activities. Reduction in tyrosine autophosphorylation is concomitant with the decrease in kinase activities for the Y117F, Y122F, and Y172F mutants); Plasmodium falciparum [Low 2012]
- Y156F (site-directed mutagenesis, catalytically inactive mutant. The protein level of mutant MyoD-Y156F decreases compared with that of wild type but is recovered in the presence of lactacystin, a proteasome inhibitor. The low protein level of MyoD-Y156F is recovered over that of wild-type by an additional mutation at Leu164, a critical binding residue of MAFbx/AT-1, a Skp, Cullin, F-box (SCF) E3-ubiquitin ligase); Homo sapiens [Jo 2011]
- Y172D (site-directed mutagenesis, the mutation leads to drastic reductions in both Pfnek3 tyrosine phosphorylation and catalytic activities); Plasmodium falciparum [Low 2012]

References:
[Hunter 1995] Hunter, T. Protein kinases and phosphatases: the yin and yang of protein phosphorylation and signaling (1995), Cell, 80, 225-236.
[Zhou 1995] Zhou, G.; Bao, Z.Q.; Dixon, J.E. Components of a new human protein kinase signal transduction pathway (1995), J. Biol. Chem., 270, 12665-12669.
[Cairns 1992] Cairns, B.R.; Ramer, S.W.; Kornberg, R.D. Order of action of components in the yeast pheromone response pathway revealed with a dominant allele of the STE11 kinase and the multiple phosphorylation of the STE7 kinase (1992), Genes Dev., 6, 1305-1318.
[Zheng 1994] Zheng, C.F.; Guan, K.L. Activation of MEK family kinases requires phosphorylation of two conserved Ser/Thr residues (1994), EMBO J., 13, 1123-1131.
[Alessi 1994] Alessi, D.R.; Saito, Y.; Campbell, D.G.; Cohen, P.; Sithanandam, G.; Rapp, U.; Ashworth, A.; Marshall, C.J.; Cowley, S. Identification of the sites in MAP kinase kinase-1 phosphorylated by p74raf-1 (1994), EMBO J., 13, 1610-1619.
[Nakielny 1992] Nakielny, S.; Campbell, D.G.; Cohen, P. MAP kinase kinase from rabbit skeletal muscle. A novel dual specificity enzyme showing homology to yeast protein kinases involved in pheromone-dependent signal transduction (1992), FEBS Lett., 308, 183-189.
[Wu 1992] Wu, J.; Michel, H.; Rossomando, A.; Haystead, T.; Shabanowitz, J.; Hunt, D.F.; Sturgill, T.W. Renaturation and partial peptide sequencing of mitogen-activated protein kinase (MAP kinase) activator from rabbit skeletal muscle (1992), Biochem. J., 285, 701-705.
[Wu 1993a] Wu, J.; Harrison, J.K.; Dent, P.; Lynch, K.R.; Weber, M.J.; Sturgill, T.W. Identification and characterization of a new mammalian mitogen-activated protein kinase kinase, MKK2 (1993), Mol. Cell. Biol., 13, 4539-4548.
[Su 1998] Su, G.H.; Hilgers, W.; Shekher, M.C.; Tang, D.J.; Yeo, C.J.; Hruban, R.H.; Kern, S.E. Alterations in pancreatic, biliary, and breast carcinomas support MKK4 as a genetically targeted tumor suppressor gene (1998), Cancer Res., 58, 2339-2342.
[Moriguchi 1996b] Moriguchi, T.; Kuroyanagi, N.; Yamaguchi, K.; Gotoh, Y.; Irie, K.; Kano, T.; Shirakabe, K.; Muro, Y.; Shibuya, H.; Matsumoto, K.; Nishida, E.; Hagiwara, M. A novel kinase cascade mediated by mitogen-activated protein kinase kinase 6 and MKK3 (1996), J. Biol. Chem., 271, 13675-13679.
[Seger 1992] Seger, R.; Seger, D.; Lozeman, F.J.; Ahn, N.G.; Graves, L.M.; Campbell, J.S.; Ericsson, L.; Harrylock, M.; Jensen, A.M.; Krebs, E.G. Human T-cell mitogen-activated protein kinase kinases are related to yeast signal transduction kinases (1992), J. Biol. Chem., 267, 25628-25631.
[Pages 1994] Pages, G.; Brunet, A.; L'Allemain, G.; Pouyssegur, J. Constitutive mutant and putative regulatory serine phosphorylation site of mammalian MAP kinase kinase (MEK1) (1994), EMBO J., 13, 3003-3010.
[Teo 1995] Teo, M.; Manser, E.; Lim, L. Identification and molecular cloning of a p21cdc42/rac1-activated serine/threonine kinase that is rapidly activated by thrombin in platelets (1995), J. Biol. Chem., 270, 26690-26697.
[Wang 1996] Wang, X.S.; Diener, K.; Jannuzzi, D.; Trollinger, D.; Tan, T.H.; Lichenstein, H.; Zukowski, M.; Yao, Z. Molecular cloning and characterization of a novel protein kinase with a catalytic domain homologous to mitogen-activated protein kinase kinase kinase (1996), J. Biol. Chem., 271, 31607-31611.
[Sugiura 1999] Sugiura, R.; Toda, T.; Dhut, S.; Shuntoh, H.; Kuno, T. The MAPK kinase Pek1 acts as a phosphorylation-dependent molecular switch (1999), Nature, 399, 479-483.
[Zhu 2000] Zhu, H.; Klemic, J.F.; Chang, S.; Bertone, P.; Casamayor, A.; Klemic, K.G.; Smith, D.; Gerstein, M.; Reed, M.A.; Snyder, M. Analysis of yeast protein kinases using protein chips (2000), Nat. Genet., 26, 283-289.
[Jia 2005] Jia, Y.; Quinn, C.M.; Bump, N.J.; Clark, K.M.; Clabbers, A.; Hardman, J.; Gagnon, A.; Kamens, J.; Tomlinson, M.J.; Wishart, N.; Allen, H. Purification and kinetic characterization of recombinant human mitogen-activated protein kinase kinase kinase COT and the complexes with its cellular partner NF-kappa B1 p105 (2005), Arch. Biochem. Biophys., 441, 64-74.
[Gil 2003] Gil, C.; Chaib-Oukadour, I.; Aguilera, J. C-terminal fragment of tetanus toxin heavy chain activates Akt and MEK/ERK signalling pathways in a Trk receptor-dependent manner in cultured cortical neurons (2003), Biochem. J., 373, 613-620.
[Liang 2006] Liang, K.W.; Ting, C.T.; Yin, S.C.; Chen, Y.T.; Lin, S.J.; Liao, J.K.; Hsu, S.L. Berberine suppresses MEK/ERK-dependent Egr-1 signaling pathway and inhibits vascular smooth muscle cell regrowth after in vitro mechanical injury (2006), Biochem. Pharmacol., 71, 806-817.
[Calipel 2003] Calipel, A.; Lefevre, G.; Pouponnot, C.; Mouriaux, F.; Eychene, A.; Mascarelli, F. Mutation of B-Raf in human choroidal melanoma cells mediates cell proliferation and transformation through the MEK/ERK Pathway (2003), J. Biol. Chem., 278, 42409-42418.
[Atwal 2003] Atwal, J.K.; Singh, K.K.; Tessier-Lavigne, M.; Miller, F.D.; Kaplan, D.R. Semaphorin 3F antagonizes neurotrophin-induced phosphatidylinositol 3-kinase and mitogen-activated protein kinase kinase signaling: a mechanism for growth cone collapse (2003), J. Neurosci., 23, 7602-7609.
[Kuhn 2005] Kuhn, D.; Wiese, M. LmxPK4, a mitogen-activated protein kinase kinase homologue of Leishmania mexicana with a potential role in parasite differentiation (2005), Mol. Microbiol., 56, 1169-1182.
[Karim 2006] Karim, F.; Hu, H.J.; Adwanikar, H.; Kaplan, D.R.; Gereau, R.W.T. Impaired inflammatory pain and thermal hyperalgesia in mice expressing neuron-specific dominant negative mitogen activated protein kinase kinase (MEK) (2006), Mol. Pain, 2, 2.
[Tan 2004] Tan, X.; Tamori, Y.; Egami, H.; Ishikawa, S.; Kurizaki, T.; Takai, E.; Hirota, M.; Ogawa, M. Analysis of invasion-metastasis mechanism in pancreatic cancer: involvement of tight junction transmembrane protein occludin and MEK/ERK signal transduction pathway in cancer cell dissociation (2004), Oncol. Rep., 11, 993-998.
[Michael 2006] Michael, L.; Swantek, J.; Robinson, M.J. Cloning and expression of human mitogen-activated protein kinase kinase 7gamma1 (2006), Biochem. Biophys. Res. Commun., 341, 679-683.
[Gibbs 2007] Gibbs, G.M.; Bianco, D.M.; Jamsai, D.; Herlihy, A.; Ristevski, S.; Aitken, R.J.; Kretser, D.M.; OBryan, M.K. Cysteine-rich secretory protein 2 binds to mitogen-activated protein kinase kinase kinase 11 in mouse sperm (2007), Biol. Reprod., 77, 108-114.
[Cunningham 2006] Cunningham, S.C.; Kamangar, F.; Kim, M.P.; Hammoud, S.; Haque, R.; Iacobuzio-Donahue, C.A.; Maitra, A.; Ashfaq, R.; Hustinx, S.; Heitmiller, R.E.; Choti, M.A.; Lillemoe, K.D.; Cameron, J.L.; Yeo, C.J.; Schulick, R.D.; Montgomery, E. Claudin-4, mitogen-activated protein kinase kinase 4, and stratifin are markers of gastric adenocarcinoma precursor lesions (2006), Cancer Epidemiol. Biomarkers Prev., 15, 281-287.
[Ross 2007] Ross, K.R.; Corey, D.A.; Dunn, J.M.; Kelley, T.J. SMAD3 expression is regulated by mitogen-activated protein kinase kinase-1 in epithelial and smooth muscle cells (2007), Cell. Signal., 19, 923-931.
[Xia 2007] Xia, D.; Srinivas, H.; Ahn, Y.H.; Sethi, G.; Sheng, X.; Yung, W.K.; Xia, Q.; Chiao, P.J.; Kim, H.; Brown, P.H.; Wistuba, I.I.; Aggarwal, B.B.; Kurie, J.M. Mitogen-activated protein kinase kinase-4 promotes cell survival by decreasing PTEN expression through an NF kappa B-dependent pathway (2007), J. Biol. Chem., 282, 3507-3519.
[Demuth 2007] Demuth, T.; Reavie, L.B.; Rennert, J.L.; Nakada, M.; Nakada, S.; Hoelzinger, D.B.; Beaudry, C.E.; Henrichs, A.N.; Anderson, E.M.; Berens, M.E. MAP-ing glioma invasion: mitogen-activated protein kinase kinase 3 and p38 drive glioma invasion and progression and predict patient survival (2007), Mol. Cancer Ther., 6, 1212-1222.
[Whitmarsh 2007] Whitmarsh, A.J.; Davis, R.J. Role of mitogen-activated protein kinase kinase 4 in cancer (2007), Oncogene, 26, 3172-3184.
[Doczi 2007] Doczi, R.; Brader, G.; Pettko-Szandtner, A.; Rajh, I.; Djamei, A.; Pitzschke, A.; Teige, M.; Hirt, H. The Arabidopsis mitogen-activated protein kinase kinase MKK3 is upstream of group C mitogen-activated protein kinases and participates in pathogen signaling (2007), Plant Cell, 19, 3266-3279.
[Mokhtari 2008] Mokhtari, D.; Myers, J.W.; Welsh, N. The MAPK kinase kinase-1 is essential for stress-induced pancreatic islet cell death (2008), Endocrinology, 149, 3046-3053.
[Ding 2008] Ding, Y.; Boguslawski, E.A.; Berghuis, B.D.; Young, J.J.; Zhang, Z.; Hardy, K.; Furge, K.; Kort, E.; Frankel, A.E.; Hay, R.V.; Resau, J.H.; Duesbery, N.S. Mitogen-activated protein kinase kinase signaling promotes growth and vascularization of fibrosarcoma (2008), Mol. Cancer Ther., 7, 648-658.
[Grund 2008] Grund, E.M.; Kagan, D.; Tran, C.A.; Zeitvogel, A.; Starzinski-Powitz, A.; Nataraja, S.; Palmer, S.S. Tumor necrosis factor-alpha regulates inflammatory and mesenchymal responses via mitogen-activated protein kinase kinase, p38, and nuclear factor kappaB in human endometriotic epithelial cells (2008), Mol. Pharmacol., 73, 1394-1404.
[Qiu 2008] Qiu, J.L.; Zhou, L.; Yun, B.W.; Nielsen, H.B.; Fiil, B.K.; Petersen, K.; Mackinlay, J.; Loake, G.J.; Mundy, J.; Morris, P.C. Arabidopsis mitogen-activated protein kinase kinases MKK1 and MKK2 have overlapping functions in defense signaling mediated by MEKK1, MPK4, and MKS1 (2008), Plant Physiol., 148, 212-222.
[Wang 2010] Wang, X.; Ye, X.L.; Liu, R.; Chen, H.L.; Bai, H.; Liang, X.; Zhang, X.D.; Wang, Z.; Li, W.L.; Hai, C.X. Antioxidant activities of oleanolic acid in vitro: possible role of Nrf2 and MAP kinases (2010), Chem. Biol. Interact., 184, 328-337.
[Maharjan 2010] Maharjan, S.; Serova, L.I.; Sabban, E.L. Membrane-initiated estradiol signaling increases tyrosine hydroxylase promoter activity with ERalpha in PC12 cells (2010), J. Neurochem., 112, 42-55.
[Zheng 2012] Zheng, L.S.; Zhang, Y.Y.; Wu, J.W.; Wu, Z.; Zhang, Z.Y.; Wang, Z.X. A continuous spectrophotometric assay for mitogen-activated protein kinase kinases (2012), Anal. Biochem., 421, 191-197.
[Low 2012] Low, H.; Chua, C.S.; Sim, T.-S. Plasmodium falciparum possesses a unique dual-specificity serine/threonine and tyrosine kinase, Pfnek3 (2012), Cell. Mol. Life Sci., 69, 1523-1535.
[Jensen 2011] Jensen, B.C.; Kifer, C.T.; Parsons, M. Trypanosoma brucei: two mitogen activated protein kinase kinases are dispensable for growth and virulence of the bloodstream form (2011), Exp. Parasitol., 128, 250-255.
[Chapman 2011] Chapman, M.S.; Miner, J.N. Novel mitogen-activated protein kinase kinase inhibitors (2011), Expert Opin. Investig. Drugs, 20, 209-220.
[Tian 2016] Tian, L.; Wang, Y.; Yu, J.; Xiong, D.; Zhao, H.; Tian, C. The mitogen-activated protein kinase kinase VdPbs2 of Verticillium dahliae regulates microsclerotia formation, stress response, and plant infection (2016), Front. Microbiol., 7, 1532.
[Yan 2010] Yan, L.; Yang, Q.; Sundin, G.W.; Li, H.; Ma, Z. The mitogen-activated protein kinase kinase BOS5 is involved in regulating vegetative differentiation and virulence in Botrytis cinerea (2010), Fungal Genet. Biol., 47, 753-760.
[Jo 2011] Jo, C.; Cho, S.J.; Jo, S.A. Mitogen-activated protein kinase kinase 1 (MEK1) stabilizes MyoD through direct phosphorylation at tyrosine 156 during myogenic differentiation (2011), J. Biol. Chem., 286, 18903-18913.
[Wang 2012] Wang, J.; Chen, L.; Ko, C.I.; Zhang, L.; Puga, A.; Xia, Y. Distinct signaling properties of mitogen-activated protein kinase kinases 4 (MKK4) and 7 (MKK7) in embryonic stem cell (ESC) differentiation (2012), J. Biol. Chem., 287, 2787-2797.
[Uchida 2012] Uchida, Y.; Osaki, T.; Yamasaki, T.; Shimomura, T.; Hata, S.; Horikawa, K.; Shibata, S.; Todo, T.; Hirayama, J.; Nishina, H. Involvement of stress kinase mitogen-activated protein kinase kinase 7 in regulation of mammalian circadian clock (2012), J. Biol. Chem., 287, 8318-8326.
[Xing 2015] Xing, Y.; Chen, W.H.; Jia, W.; Zhang, J. Mitogen-activated protein kinase kinase 5 (MKK5)-mediated signalling cascade regulates expression of iron superoxide dismutase gene in Arabidopsis under salinity stress (2015), J. Exp. Bot., 66, 5971-5981.
[Cai 2014] Cai, G.; Wang, G.; Wang, L.; Liu, Y.; Pan, J.; Li, D. A maize mitogen-activated protein kinase kinase, ZmMKK1, positively regulated the salt and drought tolerance in transgenic Arabidopsis (2014), J. Plant Physiol., 171, 1003-1016.
[Wang 2016a] Wang, J.; Chen, S.; Liao, Y.; Zhang, E.; Feng, S.; Yu, S.; Li, L.F.; He, W.R.; Li, Y.; Luo, Y.; Sun, Y.; Zhou, M.; Wang, X.; Munir, M.; Li, S.; Qiu, H.J. Mitogen-activated protein kinase kinase 2 (MEK2), a novel E2-interacting protein, promotes the growth of classical swine fever virus via attenuation of the JAK-STAT signaling pathway (2016), J. Virol., 90, 10271-10283.
[Geng 2015] Geng, P.; Ou, J.; Xie, G.; Li, J.; Zhao, X.; Xiang, L.; Liao, Y.; Wang, N.; Liang, H. Mitogen-activated protein kinase kinase 4 gene polymorphism and cancer risk (2015), Medicine (Baltimore), 94, e0938.
[Lee 2015] Lee, H. Mitogen-activated protein kinase kinase 3 is required for regulation during dark-light transition (2015), Mol. Cells, 38, 651-656.
[Moretti 2014] Moretti, M.; Rossi, M.; Ciuffo, M.; Turina, M. Functional characterization of the three mitogen-activated protein kinase kinases (MAP2Ks) present in the Cryphonectria parasitica genome reveals the necessity of Cpkk1 and Cpkk2, but not Cpkk3, for pathogenesis on chestnut (Castanea spp.) (2014), Mol. Plant Pathol., 15, 500-512.
[Wang 2016c] Wang, C.; Lu, W.; He, X.; Wang, F.; Zhou, Y.; Guo, X.; Guo, X. The cotton mitogen-activated protein kinase kinase 3 functions in drought tolerance by regulating stomatal responses and root growth (2016), Plant Cell Physiol., 57, 1629-1642.
[Chen 2012] Chen, T.; Zhu, H.; Ke, D.; Cai, K.; Wang, C.; Gou, H.; Hong, Z.; Zhang, Z. A MAP kinase kinase interacts with SymRK and regulates nodule organogenesis in Lotus japonicus (2012), Plant Cell, 24, 823-838.
[Lampard 2014] Lampard, G.R.; Wengier, D.L.; Bergmann, D.C. Manipulation of mitogen-activated protein kinase kinase signaling in the Arabidopsis stomatal lineage reveals motifs that contribute to protein localization and signaling specificity (2014), Plant Cell, 26, 3358-3371.
[Duan 2014] Duan, P.; Rao, Y.; Zeng, D.; Yang, Y.; Xu, R.; Zhang, B.; Dong, G.; Qian, Q.; Li, Y. SMALL GRAIN 1, which encodes a mitogen-activated protein kinase kinase 4, influences grain size in rice (2014), Plant J., 77, 547-557.
[Kumar 2014] Kumar, K.; Sinha, A.K. Genome-wide transcriptome modulation in rice transgenic lines expressing engineered mitogen activated protein kinase kinase 6 (2014), Plant Signal. Behav., 9, e28502.
[Kumar 2013] Kumar, K.; Sinha, A.K. Overexpression of constitutively active mitogen activated protein kinase kinase 6 enhances tolerance to salt stress in rice (2013), Rice (N.Y.), 6, 25.
[Luo 2017] Luo, J.; Wang, X.; Feng, L.; Li, Y.; He, J.X. The mitogen-activated protein kinase kinase 9 (MKK9) modulates nitrogen acquisition and anthocyanin accumulation under nitrogen-limiting condition in Arabidopsis (2017), Biochem. Biophys. Res. Commun., 487, 539-544 .
[Kinoshita 2017] Kinoshita, T.; Hashimoto, T.; Sogabe, Y.; Fukada, H.; Matsumoto, T.; Sawa, M. High-resolution structure discloses the potential for allosteric regulation of mitogen-activated protein kinase kinase 7 (2017), Biochem. Biophys. Res. Commun., 493, 313-317 .
[Nakamura 2016] Nakamura, S.; Pourkheirandish, M.; Morishige, H.; Kubo, Y.; Nakamura, M.; Ichimura, K.; Seo, S.; Kanamori, H.; Wu, J.; Ando, T.; Hensel, G.; Sameri, M.; Stein, N.; Sato, K.; Matsumoto, T.; Yano, M.; Komatsuda, T. Mitogen-activated protein kinase kinase 3 regulates seed dormancy in barley (2016), Curr. Biol., 26, 775-781 .
[Yang 2017] Yang, C.; Wang, R.; Gou, L.; Si, Y.; Guan, Q. Overexpression of Populus trichocarpa mitogen-activated protein kinase kinase4 enhances salt tolerance in tobacco (2017), Int. J. Mol. Sci., 18, 2090 .
[Gibson 2019] Gibson, E.S.; Woolfrey, K.M.; Li, H.; Hogan, P.G.; Nemenoff, R.A.; Heasley, L.E.; DellAcqua, M.L. Subcellular localization and activity of the mitogen-activated protein kinase kinase 7 (MKK7) gamma isoform are regulated through binding to the phosphatase calcineurin (2019), Mol. Pharmacol., 95, 20-32 .
[Chang 2017] Chang, Y.; Yang, H.; Ren, D.; Li, Y. Activation of ZmMKK10, a maize mitogen-activated protein kinase kinase, induces ethylene-dependent cell death (2017), Plant Sci., 264, 129-137 .